MNXR120827: reaction in the MetaNetX namespace

Reaction: a holo mycolipanoic acid synthase (MNXM162917) + a mycolipanoate (MNXM164471) = a mycolipanoyl-[mycolipanoic acid synthase] (MNXM164472) + H2O (WATER)
Not balanced or not checked.
Compounds:
- a holo mycolipanoic acid synthase (MNXM162917; metacycM:MSL3), C14H25N3O8PS*2, charge -1, SMILES [*]N[C@@H](COP(=O)([O-])OCC(C)(C)[C@@H](O)C(=O)NCCC(=O)NCCS)C([*])=O
- a mycolipanoate (MNXM164471; metacycM:Mycolipanoic-Acids), C26H50O2*, charge -1, SMILES [*]CCCCCCCCCCCCCCCCC[C@H](C)C[C@H](C)C[C@H](C)C(=O)[O-]
- a mycolipanoyl-[mycolipanoic acid synthase] (MNXM164472; metacycM:Mycolipanoyl-MSL3), C40H74N3O9PS*3, charge -1, SMILES [*]CCCCCCCCCCCCCCCCC[C@H](C)C[C@H](C)C[C@H](C)C(=O)SCCNC(=O)CCNC(=O)[C@H](O)C(C)(C)COP(=O)([O-])OC[C@H](N[*])C([*])=O
- H2O (WATER; mnx:WATER), H2O, charge 0, SMILES [H]O[H]
EC numbers: 3.1.2.M3

The same reaction in each source database:
- MetaCyc RXN-17312: a mycolipanoyl-[mycolipanoic acid synthase] + H2O => a mycolipanoate + a holo mycolipanoic acid synthase + H+
